Curated chemical-gene interactions, Comparative Toxicogenomics Database
Organism: Clarias batrachus

Interactions in context:
- the compound inhibits the reaction [Thyroxine inhibits the reaction [Thiourea results in decreased activity of CS protein]] (PMID 12658717)
- the compound promotes the reaction [Endosulfan results in decreased activity of CS protein] (PMID 15202864)
- the compound promotes the reaction [Endosulfan results in decreased activity of G6PD protein] (PMID 15202864)
- the compound promotes the reaction [Endosulfan results in decreased activity of LDH protein] (PMID 15202864)

Compound: Dactinomycin (MeSH D003609)
